DRD4-mediated signaling via G-alpha-i (inhibitory), inhibiting adenylate cyclase) following activation by noradrenaline (Human).
Organism: Homo sapiens
Type: Gene Ontology causal activity model
Gene products: ADCY6, DRD4, GNAI1

Steps, upstream to downstream:
1. adrenergic receptor activity, enabled by DRD4 [PMID 9042615]
   input: GNAI1 [PMID 37221270]; (R)-noradrenaline(1+) [PMID 9042615]
   occurs in: plasma membrane [PMID 8413587]
   part of: adenylate cyclase-inhibiting G protein-coupled receptor signaling pathway [PMID 37221270]
   directly positively regulates (+) step 2 (GNAI1 G protein activity) [PMID 37963465]
2. G protein activity, enabled by GNAI1 [PMID 33762731]
   occurs in: cytoplasmic side of plasma membrane [PMID 17635935]
   part of: adenylate cyclase-inhibiting G protein-coupled receptor signaling pathway [PMID 37221270]
   directly negatively regulates (-) step 3 (ADCY6 adenylate cyclase activity) [GO_REF:0000024]
3. adenylate cyclase activity, enabled by ADCY6 [PMID 17916776, PMID 23842570]
   output: 3',5'-cyclic AMP [PMID 17916776, PMID 23842570]
   part of: adenylate cyclase-inhibiting G protein-coupled receptor signaling pathway [GO_REF:0000024]